One subsystem of iCstr1054FB23 (BioModels MODEL2304270001), a genome-scale metabolic model of Corynebacterium striatum: 13 reactions and 14 genes.

reaction | equation | compartment | EC | gene rule | PMID
N-acetylglucosamine kinase | N-Acetyl-D-glucosamine + ATP => N-Acetyl-D-glucosamine 6-phosphate + ADP + H+ | default | 2.7.1.59 | - | -
Galactokinase | ATP + D-Galactose <=> ADP + Alpha-D-Galactose 1-phosphate + H+ | default | 2.7.1.6 | I6I11_12500 | -
UDPglucose--hexose-1-phosphate uridylyltransferase | Alpha-D-Galactose 1-phosphate + UDPglucose <=> D-Glucose 1-phosphate + UDPgalactose | default | 2.7.7.12 | I6I11_12495 | -
UTP-glucose-1-phosphate uridylyltransferase (irreversible) | D-Glucose 1-phosphate + H+ + UTP => Diphosphate + UDPglucose | default | 2.7.7.64, 2.7.7.9 | I6I11_00150 | -
UDPglucose 4-epimerase | UDPglucose <=> UDPgalactose | default | 5.1.3.2 | I6I11_03700 | -
Glucose-1-phosphate adenylyltransferase | ATP + D-Glucose 1-phosphate + H+ => ADPglucose + Diphosphate | default | 2.7.7.27 | I6I11_01055 | -
Mannose 1 phosphate guanylyltransferase | GTP + H+ + D-Mannose 1-phosphate => GDP-D-mannose + Diphosphate | default | 2.7.7.13 | I6I11_12920 | -
Phosphoglucosamine mutase | D-Glucosamine 1-phosphate <=> D-Glucosamine 6-phosphate | default | 5.4.2.10 | I6I11_11745 | -
Phosphomannomutase | D-Mannose 1-phosphate <=> D-Mannose 6-phosphate | default | 5.4.2.8 | I6I11_12940 or I6I11_05160 | -
Mannose-6-phosphate isomerase | D-Mannose 6-phosphate <=> D-Fructose 6-phosphate | default | 5.3.1.8 | I6I11_12980 | -
UDP-N-acetyl-D-glucosamine 2-epimerase (Hydrolysis) | H2O + UDP-N-acetyl-D-glucosamine <=> N-Acetyl-D-mannosamine + H+ + UDP | default | 3.2.1.183, 5.1.3.14, 5.1.3.7 | I6I11_05305 | -
UDP-N-acetylglucosamine 1-carboxyvinyltransferase | Phosphoenolpyruvate + UDP-N-acetyl-D-glucosamine => Phosphate + UDP-N-acetyl-3-O-(1-carboxyvinyl)-D-glucosamine | default | 2.5.1.7 | I6I11_06525 | -
UDP-N-acetylenolpyruvoylglucosamine reductase | H+ + NADPH + UDP-N-acetyl-3-O-(1-carboxyvinyl)-D-glucosamine => NADP+ + UDP-N-acetylmuramate | default | 1.3.1.98 | I6I11_10615 or I6I11_01145 | -

Genes: I6I11_12500, I6I11_00150, I6I11_01055, I6I11_12920, I6I11_12980, I6I11_11745, I6I11_12940, I6I11_05160, I6I11_05305, I6I11_06525, I6I11_10615, I6I11_01145, I6I11_03700, I6I11_12495

Subsystem: Biosynthesis of nucleotide sugars